Beta catenin degradation signaling (Canonical) ( Mammalian Wnt signaling pathway Diagram )

Organism: Homo sapiens
Source: INOH (Pathway Commons 12) MI0018552; GO: SCF-dependent proteasomal ubiquitin-dependent protein catabolic process (GO:0031146)

PMID: 15473860

Steps in order:

Step 1: Binding
Reaction: GSK-3 + Axin + APC + beta-catenin -> Axin:APC:beta-catenin:GSK-3 {form 1}
Compartment: cytosol
Where:
  GSK-3: any of GSK3B
  Axin: family of Homo sapiens AXIN1, AXIN2; Drosophila melanogaster Axn; Xenopus laevis axin1.L
  APC: family of Homo sapiens APC; Caenorhabditis elegans apr-1; Drosophila melanogaster Apc; Xenopus laevis apc.L
  beta-catenin: family of Homo sapiens CTNNB1; Caenorhabditis elegans wrm-1; Drosophila melanogaster arm; Xenopus laevis ctnnb1.L
  Axin:APC:beta-catenin:GSK-3 {form 1} = complex of APC, Axin, beta-catenin, GSK-3
PMID: 10073940, 9554852, 15473860, 9556553, 9601641
Followed by: step 2

Step 2: Phosphorylation reaction
Reaction: beta-catenin -> beta-catenin_p {phosphorylated}
Compartment: cytosol
Enzyme or catalyst: GSK-3
Where:
  beta-catenin_p: family of Homo sapiens CTNNB1; Caenorhabditis elegans wrm-1; Drosophila melanogaster arm; Xenopus laevis ctnnb1.L
PMID: 8666229, 15473860
Followed by: step 3

Step 3: Ubiquitination
Reaction: beta-catenin_p {phosphorylated} -> beta-catenin_p_Ub {ubiquitinated, phosphorylated}
Compartment: cytosol
Enzyme or catalyst: SCF ubiquitin ligase complex {form 2}
Where:
  beta-catenin_p_Ub: family of Homo sapiens CTNNB1; Caenorhabditis elegans wrm-1; Drosophila melanogaster arm; Xenopus laevis ctnnb1.L
  SCF ubiquitin ligase complex {form 2} = complex of Skp1, Cul1, Rbx1, beta-TrCP
  Skp1: family of Homo sapiens SKP1; Drosophila melanogaster SkpA
  Cul1: family of Homo sapiens CUL1; Drosophila melanogaster Cul1
  Rbx1: family of Drosophila melanogaster Roc1a
  beta-TrCP: family of Homo sapiens BTRC; Drosophila melanogaster slmb
PMID: 10228155, 15473860, 10072378
Followed by: step 4

Step 4: Proteasome degradation
Reaction: beta-catenin_p_Ub {ubiquitinated, phosphorylated} -> (degraded)
Compartment: cytosol
Enzyme or catalyst: 26S proteasome
PMID: 15473860

Members (8): APC, AXIN1, AXIN2, BTRC, CTNNB1, CUL1, GSK3B, SKP1
Drosophila melanogaster genes: Apc, Axn, Cul1, Roc1a, SkpA, arm, slmb
Xenopus laevis genes: apc.L, axin1.L, ctnnb1.L
Caenorhabditis elegans genes: apr-1, wrm-1